A KEGG ortholog group

Name of this ortholog: MFS transporter, SIT family, copper-regulated transporter
KEGG ortholog K29236
Symbol: CRMC
